A KEGG ortholog group

Reactions catalysed
3-(4-Hydroxyphenyl)pyruvate + Oxygen <=> (S)-4-Hydroxymandelate + CO2 (R06632)

Pathways
Monobactam biosynthesis (map00261)
Biosynthesis of vancomycin group antibiotics (map01055)
Metabolic pathways (map01100)
Biosynthesis of secondary metabolites (map01110)

Functional classification
KEGG Orthology (KO) > Brite Hierarchies > Protein families: metabolism > Polyketide biosynthesis proteins
Enzymes > 1. Oxidoreductases > 1.13  Acting on single donors with incorporation of molecular oxygen (oxygenases) > 1.13.11  With incorporation of two atoms of oxygen > 1.13.11.46  this ortholog
Polyketide biosynthesis proteins > Nonribosomal peptide tailoring proteins > Others

This ortholog is 4-hydroxymandelate synthase.
KEGG ortholog K16421
Symbol: hmaS, nocF
EC: 1.13.11.46

Cross-references
GO: 0050585

References
Hubbard BK et al. Biosynthesis of L-p-hydroxyphenylglycine, a non-proteinogenic amino acid constituent of peptide antibiotics. Chem Biol 7:931-42 (2000) doi:10.1016/S1074-5521(00)00043-0
Hojati Z et al. Structure, biosynthetic origin, and engineered biosynthesis of calcium-dependent antibiotics from Streptomyces coelicolor. Chem Biol 9:1175-87 (2002) doi:10.1016/S1074-5521(02)00252-1
Gunsior M et al. The biosynthetic gene cluster for a monocyclic beta-lactam antibiotic, nocardicin A. Chem Biol 11:927-38 (2004) doi:10.1016/j.chembiol.2004.04.012
